A KEGG ortholog group

Pathways:
  Longevity regulating pathway - worm (map04212)

Functional classification:
  Enzymes > 1. Oxidoreductases > 1.14  Acting on paired donors, with incorporation or reduction of molecular oxygen > 1.14.15  With reduced iron-sulfur protein as one donor, and incorporation of one atom of oxygen into the other donor > 1.14.15.15  cholestanetriol 26-monooxygenase

The ortholog described above: cytochrome P450 daf-9
KEGG ortholog K22878
Symbol: DAF9
EC: 1.14.15.15

Genes in model organisms:
  Caenorhabditis elegans (nematode): daf-9

Cross-references:
  GO: 0047749

References:
  Jia K et al. DAF-9, a cytochrome P450 regulating C. elegans larval development and adult longevity. Development 129:221-31 (2002) doi:10.3410/f.1004084.46855
